Equation: (-)-5'-demethylyatein + S-adenosyl-L-methionine = (-)-yatein + S-adenosyl-L-homocysteine + H(+)
Left side:
- (-)-5'-demethylyatein [(−)-5'-desmethylyatein]: CHEBI:90894; formula C21H22O7, charge 0; SMILES COc1cc(C[C@H]2C(=O)OC[C@@H]2Cc2ccc3c(c2)OCO3)cc(O)c1OC
- S-adenosyl-L-methionine [S-adenosyl-L-methionine zwitterion]: CHEBI:59789; formula C15H23N6O5S, charge 1; SMILES C[S+](CC[C@H]([NH3+])C(=O)[O-])C[C@H]1O[C@@H](n2cnc3c(N)ncnc32)[C@H](O)[C@@H]1O
Right side:
- (-)-yatein [dihydroanhydropodorhizol]: CHEBI:4553; formula C22H24O7, charge 0; SMILES COc1cc(C[C@H]2C(=O)OC[C@@H]2Cc2ccc3c(c2)OCO3)cc(OC)c1OC
- S-adenosyl-L-homocysteine [S-adenosyl-L-homocysteine zwitterion]: CHEBI:57856; formula C14H20N6O5S, charge 0; SMILES Nc1ncnc2c1ncn2[C@@H]1O[C@H](CSCC[C@H]([NH3+])C(=O)[O-])[C@@H](O)[C@H]1O
- H(+) [hydron]: CHEBI:15378; formula H, charge 1; SMILES [H+]
Reaction SMILES (left to right): COC1=C(OC)C(O)=CC(C[C@H]2C(=O)OC[C@@H]2CC2=C/C=C3\OCO\C3=C\2)=C1.C[S+](CC[C@H]([NH3+])C(=O)[O-])C[C@H]1O[C@@H](N2C=NC3=C2N=CN=C3N)[C@H](O)[C@@H]1O>>COC1=CC(C[C@H]2C(=O)OC[C@@H]2CC2=CC3=C(C=C2)OCO3)=CC(OC)=C1OC.NC1=NC=NC2=C1N=CN2[C@@H]1O[C@H](CSCC[C@H]([NH3+])C(=O)[O-])[C@@H](O)[C@H]1O.[H+]
Status: approved, chemically balanced.

Enzymes curated in Swiss-Prot (1 proteins, 1 organisms):
- Sinopodophyllum hexandrum (Himalayan may apple) (Podophyllum hexandrum): OMT1 (A0A0N9HTA1; physiological direction left-to-right; experimental; PMID:26359402)

Literature: PMID:26359402

Enzyme classification: EC 2.1.1.330, 5'-demethylyatein 5'-O-methyltransferase
Cross-references: MetaCyc RXN-17348; KEGG R11545
Rhea entry RHEA:49040.
